Methanofuran biosynthesis in Methanocaldococcus jannaschii (strain ATCC 43067 / DSM 2661 / JAL-1 / JCM 10045 / NBRC 100440) (Methanococcus jannaschii)

Class: Cofactor biosynthesis

Member: L-tyrosine/L-aspartate decarboxylase, gene mfnA (MJ0050), UniProt Q60358, EC 4.1.1.11, 4.1.1.25
  L-tyrosine + H(+) = tyramine + CO2 [RHEA:14345] PMID:15715981
  L-aspartate + H(+) = beta-alanine + CO2 [RHEA:19497] PMID:24891443
  Cofactors: pyridoxal 5'-phosphate
  Regulation: Inhibited by hydroxylamine and O-methylhydroxylamine.
  Evidence for the pathway: experimental (PMID:15715981)
Member: (5-formylfuran-3-yl)methyl phosphate synthase, gene mfnB (MJ1099), UniProt Q58499, EC 4.2.3.153
  2 D-glyceraldehyde 3-phosphate = 4-(hydroxymethyl)-2-furancarboxaldehyde phosphate + phosphate + 2 H2O [RHEA:43536] PMID:25905665
  Evidence for the pathway: experimental (PMID:24977328, PMID:25905665)
Member: (5-formylfuran-3-yl)methyl phosphate transaminase, gene mfnC (MJ0684), UniProt Q58097, EC 2.6.1.108
  4-(hydroxymethyl)-2-furancarboxaldehyde phosphate + L-alanine = [5-(aminomethyl)-3-furyl]methyl phosphate + pyruvate [RHEA:43564] PMID:24977328
  Cofactors: pyridoxal 5'-phosphate
  Location: Cytoplasm
  Evidence for the pathway: experimental (PMID:24977328)
Member: Tyramine--L-glutamate ligase, gene mfnD (MJ0815), UniProt Q58225, EC 6.3.4.24
  tyramine + L-glutamate + ATP = gamma-L-glutamyltyramine + ADP + phosphate + H(+) [RHEA:43544]
  Cofactors: Mg(2+), Mn(2+)
  Function: Catalyzes the formation of an amide bond between tyramine and the gamma carboxy group of L-glutamate. The enzyme also accepts phenylethylamine in vitro.
  Evidence for the pathway: by similarity
Member: [5-(aminomethyl)furan-3-yl]methyl phosphate kinase, gene mfnE (MJ0458), UniProt Q57900, EC 2.7.4.31
  [5-(aminomethyl)-3-furyl]methyl phosphate + ATP = [5-(aminomethyl)furan-3-yl]methyl diphosphate + ADP [RHEA:47836] PMID:26100040
  Cofactors: Mg(2+)
  Regulation: Inhibited by EDTA.
  Evidence for the pathway: curator inference (PMID:26100040)
Member: (4-{4-[2-(gamma-L-glutamylamino)ethyl]phenoxymethyl}furan-2-yl)methanamine synthase, gene mfnF (MJ0840), UniProt Q58250, EC 2.5.1.131
  gamma-L-glutamyltyramine + [5-(aminomethyl)furan-3-yl]methyl diphosphate = (4-{4-[2-(gamma-L-glutamylamino)ethyl]phenoxymethyl}furan-2-yl)methanamine + diphosphate [RHEA:47840] PMID:26100040
  Evidence for the pathway: curator inference (PMID:26100040)
